Reaction: Membrane LPS mixture (MNXM147150) [side 1] = Membrane LPS mixture (MNXM147150) [side 2]
Mass and charge balanced. Transport between compartments.

The same reaction in each source database:
- BiGG: Membrane LPS mixture [model boundary] = Membrane LPS mixture [extracellular]

Names: Membrane LPS mixture Exchange

Source identifiers: BiGG EX_colipaOA_e
MetaNetX MNXR142940
